Organism: Kluyveromyces lactis (strain ATCC 8585 / CBS 2359 / DSM 70799 / NBRC 1267 / NRRL Y-1140 / WM37) (Yeast) (Candida sphaerica)

Member: 2,5-diamino-6-ribosylamino-4(3H)-pyrimidinone 5'-phosphate reductase, gene RIB7 (KLLA0F21120g), UniProt Q6CJ61, EC 1.1.1.302
  2,5-diamino-6-(1-D-ribitylamino)pyrimidin-4(3H)-one 5'-phosphate + NADP(+) = 2,5-diamino-6-(1-D-ribosylamino)pyrimidin-4(3H)-one 5'-phosphate + NADPH + H(+) [RHEA:27278]
  2,5-diamino-6-(1-D-ribitylamino)pyrimidin-4(3H)-one 5'-phosphate + NAD(+) = 2,5-diamino-6-(1-D-ribosylamino)pyrimidin-4(3H)-one 5'-phosphate + NADH + H(+) [RHEA:27274]
  Function: Catalyzes an early step in riboflavin biosynthesis, the NADPH-dependent reduction of the ribose side chain of 2,5-diamino-6-ribosylamino-4(3H)-pyrimidinone 5'-phosphate, yielding 2,5-diamino-6-ribitylamino-4(3H)-pyrimidinone 5'-phosphate.

Pathway: riboflavin biosynthesis (cofactor biosynthesis) in Kluyveromyces lactis (strain ATCC 8585 / CBS 2359 / DSM 70799 / NBRC 1267 / NRRL Y-1140 / WM37) (Yeast) (Candida sphaerica).
